ModelSEED biochemistry: compounds

Musizin (cpd06844): formula C13H12O3, charge 0, mass 216.0; SMILES CC(=O)c1c(C)cc2cccc(O)c2c1O; InChIKey DMLHPCALHMPJHS-UHFFFAOYSA-N; synonyms 1-(1,8-Dihydroxy-3-methylnaphthalen-2-yl)ethanone; Nepodin; KEGG C09954
Ohioensin-A (cpd06846): formula C23H16O5, charge 0, mass 372.0; SMILES O=C1C[C@@H]2c3ccccc3O[C@H]3c4cc(O)ccc4-c4c(O)cc(O)c1c4[C@H]23; InChIKey DBGJQYIYUBGFLT-GQIHDASDSA-N; KEGG C09956
Gentianadine (cpd06847): formula C8H7NO2, charge 0, mass 149.0; SMILES O=C1OCCc2ccncc21; InChIKey SIIDHCZFMSEKDS-UHFFFAOYSA-N; KEGG C09957
Orthosporin (cpd06848): formula C12H12O5, charge 0, mass 236.0; SMILES C[C@H](O)Cc1cc2cc(O)cc(O)c2c(=O)o1; InChIKey XXDAFMSOQNYLBY-LURJTMIESA-N; KEGG C09958
Paeoniflorin (cpd06849): formula C23H28O11, charge 0, mass 480.0; SMILES C[C@@]12C[C@@]3(O)O[C@@H](O1)[C@]1(COC(=O)c4ccccc4)[C@H]3C[C@@]12O[C@@H]1O[C@H](CO)[C@@H](O)[C@H](O)[C@H]1O; InChIKey YKRGDOXKVOZESV-JTRIESIMSA-N; KEGG C09959
Gentianaine (cpd06850): formula C6H7NO3, charge 0, mass 141.0; SMILES N/C=C1\C(=O)CCOC1=O; InChIKey JCVFDMOXFXJTSJ-ONEGZZNKSA-N; KEGG C09960
Gentianamine (cpd06851): formula C11H11NO3, charge 0, mass 205.0; SMILES C=Cc1cncc2c1C(CO)COC2=O; InChIKey PGWRAJMYNMYBFM-UHFFFAOYSA-N; KEGG C09961
Gentioflavine (cpd06852): formula C10H11NO3, charge 0, mass 193.0; SMILES CC1N=CC2=C(CCOC2=O)C1C=O; InChIKey UFCJIEWBKFZOJQ-UHFFFAOYSA-N; KEGG C09962
Polygonolide (cpd06853): formula C12H12O4, charge 0, mass 220.0; SMILES COc1cc(O)c2c(=O)oc(C)c(C)c2c1; InChIKey ISJYICQTJIFNAX-UHFFFAOYSA-N; KEGG C09963
Purpurogallin (cpd06854): formula C11H7O5, charge -1, mass 219.0; SMILES O=c1c([O-])cccc2cc(O)c(O)c(O)c12; InChIKey WDGFFVCWBZVLCE-UHFFFAOYSA-M; KEGG C09964
Rhododendrin (cpd06855): formula C16H24O7, charge 0, mass 328.0; SMILES C[C@H](CCc1ccc(O)cc1)O[C@@H]1O[C@H](CO)[C@@H](O)[C@H](O)[C@H]1O; InChIKey KLLYDTMVSVIJEH-YYMOATHLSA-N; KEGG C09965
Robustadial A (cpd06856): formula C23H30O5, charge 0, mass 385.0; SMILES CC(C)C[C@H]1C[C@@]2(CC[C@H]3C[C@@H]2C3(C)C)Oc2c(C=O)c(O)c(C=O)c(O)c21; InChIKey SULUCYRQUAHFJK-MJDLOBTFSA-N; KEGG C09966
Taxifolin 3-O-acetate (cpd06857): formula C17H14O8, charge 0, mass 346.0; SMILES CC(=O)O[C@H]1C(=O)c2c(O)cc(O)cc2O[C@@H]1c1ccc(O)c(O)c1; InChIKey NPWRSXJQDKRXOR-SJORKVTESA-N; KEGG C09967
Robustaol A (cpd06858): formula C25H29O9, charge -1, mass 472.0; SMILES COc1c(C)c(O)c(Cc2c([O-])c(C=O)c(O)c(C(=O)CC(C)C)c2O)c(O)c1C(=O)C(C)C; InChIKey VQIUVVRPDIFIPV-UHFFFAOYSA-M; KEGG C09968
Sarothralin (cpd06859): formula C31H33O8, charge -1, mass 533.0; SMILES CC(C)=CCOc1cc(O)c(CC2C(=O)[C-](C(=O)C(C)C)C(=O)C(C)(C)C2=O)c(O)c1C(=O)c1ccccc1; InChIKey MUJNFHKDULRCAQ-UHFFFAOYSA-N; KEGG C09969
Tephrowatsin A (cpd06860): formula C22H26O4, charge 0, mass 354.0; SMILES COc1cc(OC)c2c(c1CC=C(C)C)O[C@H](c1ccccc1)C[C@H]2O; InChIKey ADIMMCHZVYYGPW-MSOLQXFVSA-N; KEGG C09970
Stypandrol (cpd06861): formula C26H22O6, charge 0, mass 430.0; SMILES CC(=O)c1c(C)cc2ccc(-c3ccc4cc(C)c(C(C)=O)c(O)c4c3O)c(O)c2c1O; InChIKey GCLHKQZTLUKUTE-UHFFFAOYSA-N; KEGG C09971
Theasinensin A (cpd06862): formula C44H34O22, charge 0, mass 914.0; SMILES O=C(O[C@@H]1Cc2c(O)cc(O)cc2O[C@@H]1c1cc(O)c(O)c(O)c1-c1c([C@H]2Oc3cc(O)cc(O)c3C[C@H]2OC(=O)c2cc(O)c(O)c(O)c2)cc(O)c(O)c1O)c1cc(O)c(O)c(O)c1; InChIKey YUULFXAQUWEYNP-GXAWFILRSA-N; KEGG C09972
Tremulacin (cpd06863): formula C27H28O11, charge 0, mass 528.0; SMILES O=C(O[C@H]1[C@H](Oc2ccccc2COC(=O)C2(O)C=CCCC2=O)O[C@H](CO)[C@@H](O)[C@@H]1O)c1ccccc1; InChIKey RCKCYCDBDYUIGM-LFMHJWGUSA-N; KEGG C09973
2,4,8-Trihydroxy-1-tetralone (cpd06864): formula C10H10O4, charge 0, mass 194.0; SMILES O=C1CC(O)c2cccc(O)c2C1O; InChIKey GOPZKUARBWMKPW-UHFFFAOYSA-N; KEGG C09974
2',4',6'-Trihydroxy-3'-formyldihydrochalcone (cpd06865): formula C16H13O5, charge -1, mass 285.0; SMILES O=Cc1c([O-])cc(O)c(C(=O)CCc2ccccc2)c1O; InChIKey SDPWTOSPDBDEBQ-UHFFFAOYSA-M; KEGG C09975
Uncinatone (cpd06866): formula C20H22O4, charge 0, mass 326.0; SMILES CC1=C(C)C2=CC(=O)c3c(O)c4c(c(O)c3[C@@]2(C)CC1)O[C@@H](C)C4; InChIKey IQGPVLVWUUPQMQ-FVINQWEUSA-N; KEGG C09976
Vismione D (cpd06867): formula C25H30O5, charge 0, mass 410.0; SMILES CC(C)=CCC/C(C)=C/COc1cc(O)c2c(O)c3c(cc2c1)CC(C)(O)CC3=O; InChIKey KZPCPZBBGCTGCN-LZYBPNLTSA-N; KEGG C09977
Uvaretin (cpd06868): formula C23H21O5, charge -1, mass 377.0; SMILES COc1cc([O-])c(Cc2ccccc2O)c(O)c1C(=O)CCc1ccccc1; InChIKey LQHGGFQNRNEFIG-UHFFFAOYSA-M; KEGG C09978
Xanthochymol (cpd06869): formula C38H49O6, charge -1, mass 601.0; SMILES C=C(C)CC[C@H](C[C@]12C[C@H](CC=C(C)C)C(C)(C)[C@](CC=C(C)C)(C(=O)C(C(=O)c3ccc(O)c(O)c3)=C1[O-])C2=O)C(=C)C; InChIKey ZLMZRAYSIVLUPA-AKAMJVKKSA-M; KEGG C09979
Yangonin (cpd06870): formula C15H14O4, charge 0, mass 258.0; SMILES COc1ccc(/C=C/c2cc(OC)cc(=O)o2)cc1; InChIKey XLHIYUYCSMZCCC-VMPITWQZSA-N; synonyms 4-Methoxy-6-[2-(4-methoxyphenyl)ethenyl]-2H-pyran-2-one; KEGG C09980; MetaCyc CPD-22620; reaction: 2 S-Adenosyl-L-methionine + Bis-noryangonin <=> 2 S-Adenosyl-homocysteine + H+ + Yangonin (rxn58006)
Zearalenone (cpd06871): formula C18H22O5, charge 0, mass 318.0; SMILES C[C@H]1CCCC(=O)CCC/C=C/c2cc(O)cc(O)c2C(=O)O1; InChIKey MBMQEIFVQACCCH-QBODLPLBSA-N; KEGG C09981; MetaCyc CPD-24337
Acerosin (cpd06872): formula C18H15O8, charge -1, mass 360.0; SMILES COc1ccc(-c2cc(=O)c3c(O)c(OC)c([O-])c(OC)c3o2)cc1O; InChIKey BTMNGQCCCWTUQH-UHFFFAOYSA-M; KEGG C09982
Zinnolide (cpd06873): formula C15H18O5, charge 0, mass 278.0; SMILES COc1c(C)c(OCC=C(C)C)cc2c1C(O)OC2=O; InChIKey CYYPEFYKFZTPFE-UHFFFAOYSA-N; KEGG C09983
N-(p-Hydroxyphenethyl)actinidine (cpd06874): formula C18H22NO, charge 1, mass 268.0; SMILES Cc1c[n+](CCc2ccc(O)cc2)cc2c1CC[C@@H]2C; InChIKey CKHCFVWFFIHGMT-ZDUSSCGKSA-O; KEGG C09984
Jasminine (cpd06875): formula C11H12N2O3, charge 0, mass 220.0; SMILES COC(=O)c1cncc2c1CC(=O)N[C@H]2C; InChIKey KSMITTDZTTZFML-LURJTMIESA-N; KEGG C09985
Rhexifoline (cpd06876): formula C11H13NO3, charge 0, mass 207.0; SMILES COC(=O)c1cncc2c1[C@H](O)C[C@H]2C; InChIKey SEQJFRYHSZPDOC-HZGVNTEJSA-N; KEGG C09986
beta-Skytanthine (cpd06877): formula C11H22N, charge 1, mass 167.0; SMILES C[C@@H]1C[NH+](C)C[C@@H]2[C@@H]1CC[C@@H]2C; InChIKey HGTMGCDIPYGVKA-ZDCRXTMVSA-O; KEGG C09987; reaction: beta-Skytanthine => Geraniol (rxn12144)
Tecomine (cpd06878): formula C11H18NO, charge 1, mass 179.0; SMILES C[C@@H]1C(=O)C=C2[C@H]1C[NH+](C)C[C@@H]2C; InChIKey QGCAKXUASFKRJA-NRPADANISA-O; synonyms Tecomanine; KEGG C09988
Tecostanine (cpd06879): formula C11H22NO, charge 1, mass 183.0; SMILES CC1CCC2C(CO)C[NH+](C)CC12; InChIKey CRVXJVHSLVEDRI-UHFFFAOYSA-O; KEGG C09989
Thiobinupharidine (cpd06880): formula C30H44N2O2S, charge 2, mass 494.0; SMILES C[C@@H]1CC[C@@H](c2ccoc2)[NH+]2C[C@@]3(CC[C@@H]12)CS[C@@]1(CC[C@H]2[C@H](C)CC[C@@H](c4ccoc4)[NH+]2C1)C3; InChIKey WBMOHCBEBDKSBI-JYZUVFRYSA-P; KEGG C09990
Valerianine (cpd06881): formula C11H15NO, charge 0, mass 177.0; SMILES COCc1cncc2c1CC[C@@H]2C; InChIKey ZRJLCVQCZVXUFB-QMMMGPOBSA-N; KEGG C09991
Wilfordine (cpd06882): formula C43H49NO19, charge 0, mass 883.0; SMILES CC(=O)OC[C@]12[C@H](OC(C)=O)[C@H](OC(C)=O)[C@@H]3[C@@H](OC(C)=O)[C@@]14O[C@@]3(C)COC(=O)c1cccnc1CCC(C)(O)C(=O)O[C@@H]([C@H](OC(=O)c1ccccc1)[C@@H]2OC(C)=O)[C@]4(C)O; InChIKey XQDBHSNYTFRCNJ-OURLNJDISA-N; KEGG C09992
Adouetine X (cpd06883): formula C28H45N4O4, charge 1, mass 501.0; SMILES CC[C@H](C)[C@@H]1NC(=O)[C@@H](NC(=O)[C@H](CC(C)C)[NH+](C)C)[C@H](C(C)C)Oc2ccc(cc2)/C=C\NC1=O; InChIKey OMVRKRVDDRUXPW-RJJCKBEYSA-O; KEGG C09993
Adouetine Y (cpd06884): formula C34H41N4O4, charge 1, mass 568.0; SMILES CC[C@H](C)[C@@H]1NC(=O)[C@@H](NC(=O)[C@H](Cc2ccccc2)[NH+](C)C)[C@@H](c2ccccc2)Oc2ccc(cc2)/C=C\NC1=O; InChIKey GVFKEVFAPIUOAI-ONQAJXPKSA-O; KEGG C09994
Adouetine Z (cpd06885): formula C42H46N5O5, charge 1, mass 699.0; SMILES C[NH+](C)[C@@H](Cc1ccccc1)C(=O)N1CCC[C@H]1C(=O)N[C@@H]1C(=O)N[C@@H](Cc2ccccc2)C(=O)N/C=C\c2ccc(cc2)O[C@@H]1c1ccccc1; InChIKey WQGSMNQYDWWZGF-RLLMKXODSA-O; KEGG C09995
Americine (cpd06886): formula C31H40N5O4, charge 1, mass 546.0; SMILES C[NH2+][C@H](C(=O)N[C@@H]1C(=O)N[C@@H](Cc2c[nH]c3ccccc23)C(=O)N/C=C\c2ccc(cc2)O[C@H]1C(C)C)C(C)C; InChIKey SBDJWBSJRCPRDV-DAEFBSHISA-O; KEGG C09996
Amphibine A (cpd06887): formula C33H44N5O4, charge 1, mass 574.0; SMILES CC[C@H](C)[C@@H]1NC(=O)[C@@H](NC(=O)[C@H](Cc2c[nH]c3ccccc23)[NH+](C)C)[C@H](C(C)C)Oc2ccc(cc2)/C=C\NC1=O; InChIKey ZNUMAFXIQXNMMH-UZFRKIFNSA-O; KEGG C09997
Amphibine B (cpd06888): formula C39H48N5O5, charge 1, mass 665.0; SMILES CC[C@H](C)[C@H](NC(=O)[C@H](Cc1ccccc1)[NH+](C)C)C(=O)N1CC[C@@H]2Oc3ccc(cc3)/C=C\NC(=O)[C@H](Cc3ccccc3)NC(=O)[C@H]21; InChIKey BZXBQQGSSIQELG-HVQQJYASSA-O; KEGG C09998
Aralionine A (cpd06889): formula C34H39N4O5, charge 1, mass 582.0; SMILES CC[C@H](C)[C@@H](C(=O)N[C@@H]1C(=O)N[C@@H](C(=O)c2ccccc2)C(=O)N/C=C\c2ccc(cc2)O[C@@H]1c1ccccc1)[NH+](C)C; InChIKey JGTFUPZKTHJDJO-NLPARSELSA-O; KEGG C09999
Canthiumine (cpd06890): formula C33H37N4O4, charge 1, mass 552.0; SMILES C[NH+](C)[C@@H](Cc1ccccc1)C(=O)N[C@@H]1C(=O)N2CCC[C@H]2C(=O)N/C=C\c2ccc(cc2)O[C@@H]1c1ccccc1; InChIKey DTRFQNPOYWLHOU-RIINEJRYSA-O; KEGG C10000
Ceanothine B (cpd06891): formula C29H37N4O4, charge 1, mass 504.0; SMILES CC(C)[C@@H]1Oc2ccc(cc2)/C=C\NC(=O)[C@H](Cc2ccccc2)NC(=O)[C@H]1NC(=O)[C@@H]1CCC[NH+]1C; InChIKey IDZLSIWTJUALRQ-JKNOKTCPSA-O; KEGG C10001
Crenatine A (cpd06892): formula C34H41N4O4, charge 1, mass 569.0; SMILES CC(C)C[C@@H](C(=O)N[C@@H]1C(=O)N[C@@H](Cc2ccccc2)C(=O)N/C=C\c2ccc(cc2)O[C@@H]1c1ccccc1)[NH+](C)C; InChIKey NAMLDTWANUOXLT-GQIVPORTSA-O; KEGG C10002
Frangulanine (cpd06893): formula C28H45N4O4, charge 1, mass 501.0; SMILES CC[C@H](C)[C@@H](C(=O)N[C@@H]1C(=O)N[C@@H](CC(C)C)C(=O)N/C=C\c2ccc(cc2)O[C@H]1C(C)C)[NH+](C)C; InChIKey ULQXKOIGVXLOOC-RJJCKBEYSA-O; KEGG C10003
Hymenocardine (cpd06894): formula C37H51N6O6, charge 1, mass 675.0; SMILES CC[C@H](C)[C@@H](C(=O)N[C@H](C(=O)N[C@@H]1C(=O)N[C@@H](Cc2c[nH]c3ccccc23)C(=O)NCC(=O)c2ccc(cc2)OC1(C)C)C(C)C)[NH+](C)C; InChIKey ATQXXRJEZULCTG-DLCFQVRISA-O; KEGG C10004
Integerrenine (cpd06895): formula C31H43N4O4, charge 1, mass 535.0; SMILES CC[C@@H](C)[C@@H](C(=O)N[C@@H]1C(=O)N[C@@H](CC(C)C)C(=O)N/C=C\c2ccc(cc2)O[C@@H]1c1ccccc1)[NH+](C)C; InChIKey KGRSGRNSVOPQEA-NNQIDPCFSA-O; KEGG C10005
Integerressine (cpd06896): formula C33H39N4O4, charge 1, mass 555.0; SMILES CC(C)[C@@H](C(=O)N[C@@H]1C(=O)N[C@@H](Cc2ccccc2)C(=O)N/C=C\c2ccc(cc2)O[C@@H]1c1ccccc1)[NH+](C)C; InChIKey QMQZKCJJHAIMPG-RIINEJRYSA-O; KEGG C10006
Integerrine (cpd06897): formula C35H40N5O4, charge 1, mass 594.0; SMILES CC(C)[C@@H](C(=O)N[C@@H]1C(=O)N[C@@H](Cc2c[nH]c3ccccc23)C(=O)N/C=C\c2ccc(cc2)O[C@@H]1c1ccccc1)[NH+](C)C; InChIKey BDHCXPWIDHVEQN-LKTJRWEVSA-O; KEGG C10007
Lasiodine A (cpd06898): formula C39H50N5O7, charge 1, mass 699.0; SMILES C[NH2+][C@H](C(=O)O[C@@H](c1ccccc1)[C@@H](NC(=O)C(NC(=O)[C@@H]([C@@H](O)c1ccccc1)N(C)C)=C(C)C)C(=O)N/C=C\c1ccc(O)cc1)C(C)C; InChIKey HXLYZPGZSZWTSW-ISFPBDNKSA-O; KEGG C10008
Mucronine A (cpd06899): formula C29H39N4O4, charge 1, mass 506.0; SMILES CC[C@H](C)[C@@H]1NC(=O)[C@@H]([NH+](C)C)Cc2cc(ccc2OC)/C=C\NC(=O)[C@H](Cc2ccccc2)NC1=O; InChIKey ZGVZGFFCCVLGFC-BTIMGDGLSA-O; KEGG C10009
Mucronine B (cpd06900): formula C28H37N4O4, charge 1, mass 493.0; SMILES CC[C@H](C)[C@@H]1NC(=O)[C@@H]([NH2+]C)Cc2cc(ccc2OC)/C=C\NC(=O)[C@H](Cc2ccccc2)NC1=O; InChIKey HBLUGHSSFJXCOA-DEYBTNLMSA-O; KEGG C10010
Nummularine F (cpd06901): formula C23H33N4O4, charge 1, mass 428.0; SMILES CC[C@H](C)[C@@H]1NC(=O)[C@@H]2[C@H](CCN2C(=O)C[NH+](C)C)Oc2ccc(cc2)/C=C\NC1=O; InChIKey JPEVGZLXTREPOA-WRFCVBCGSA-O; KEGG C10011
Pandamine (cpd06902): formula C31H45N4O5, charge 1, mass 553.0; SMILES CC[C@H](C)[C@@H](C(=O)N[C@@H]1C(=O)N[C@@H](Cc2ccccc2)C(=O)NCC(O)c2ccc(cc2)O[C@H]1C(C)C)[NH+](C)C; InChIKey STKZKAJIJHJDCQ-CVCFRWPJSA-O; KEGG C10012
Sativanine B (cpd06903): formula C30H38N4O4, charge 0, mass 518.0; SMILES CCCCC1C(=O)N([C@@H]2C(=O)N[C@@H](C(C)C)C(=O)N/C=C\c3ccc(cc3)O[C@@H]2c2ccccc2)CN1C; InChIKey WAYZHHGAMCRHBA-TYLJBMGJSA-N; KEGG C10013